Caption: The steps of the MEP pathway leading to Isoprenoid biosynthetic. Enzymes of MEP pathway are as follows: step 1, DXS; step 2, DXR; step 3, MCT; step4, CMK; step 5, MDS; step 6, HDS; step 7, HDR; step 8, IDI.
Paper: Cloning and Expression Analysis of MEP Pathway Enzyme-encoding Genes in Osmanthus fragrans. Chen Xu, et al. Genes (Basel). 2016 Oct;7(10):78. PMC5083917, Figure 1
Pathway figure: The steps of the MEP pathway leading to Isoprenoid biosynthetic
